ATP-binding cassette, subfamily C (CFTR/MRP), member 2
KEGG ortholog K05666
Symbol: ABCC2

[Pathways]
  Antifolate resistance (map01523)
  Platinum drug resistance (map01524)
  ABC transporters (map02010)
  Bile secretion (map04976)
  Folate transport and metabolism (map04981)

[Diseases]
  Hyperbilirubinemia (H00208)
  Dubin-Johnson syndrome (H02056)

[Functional classification]
  KEGG Orthology (KO) > Brite Hierarchies > Protein families: signaling and cellular processes > Transporters
  Transporters > ABC transporters, eukaryotic type > ABCC (CFTR/MRP) subfamily > ABCC1, 2, 3, 4, 5, 6, 10, 11, 12, 13 subgroups

[Genes in model organisms]
  Homo sapiens (human): ABCC2
  Mus musculus (house mouse): Abcc2
  Rattus norvegicus (rat): Abcc2
  Danio rerio (zebrafish): abcc2

[Cross-references]
  TC: 3.A.1.208.2

[References]
  Taniguchi K et al. A human canalicular multispecific organic anion transporter (cMOAT) gene is overexpressed in cisplatin-resistant human cancer cell lines with decreased drug accumulation. Cancer Res 56:4124-9 (1996) PMID:8797578
  Klaassen CD and Aleksunes LM. Xenobiotic, bile acid, and cholesterol transporters: function and regulation. Pharmacol Rev 62:1-96 (2010) doi:10.1124/pr.109.002014
